A KEGG ortholog group

Pathways
Phospholipase D signaling pathway (map04072)
Endocytosis (map04144)
Phagosome (map04145)
Synaptic vesicle cycle (map04721)
Endocrine and other factor-regulated calcium reabsorption (map04961)
Bacterial invasion of epithelial cells (map05100)

Diseases
Early infantile epileptic encephalopathy (H00606)

Functional classification
KEGG Orthology (KO) > Brite Hierarchies > Protein families: genetic information processing > Membrane trafficking
KEGG Orthology (KO) > Brite Hierarchies > Protein families: signaling and cellular processes > Exosome
Enzymes > 3. Hydrolases > 3.6  Acting on acid anhydrides > 3.6.5  Acting on GTP to facilitate cellular and subcellular movement > 3.6.5.5  dynamin GTPase
Membrane trafficking > Endocytosis > Clathrin-mediated endocytosis > Dynamin
Membrane trafficking > Endocytosis > Lipid raft mediated endocytosis > Caveolin-mediated endocytosis
Membrane trafficking > Endocytosis > Lipid raft mediated endocytosis > RhoA-dependent endocytosis
Exosome > Exosomal proteins > Exosomal proteins of haemopoietic cells  (B-cell, T-cell, DC-cell, reticulocyte, and mast cell)

The ortholog described above: dynamin 1/3
KEGG ortholog K01528
Symbol: DNM1_3
EC: 3.6.5.5

Genes in model organisms
Homo sapiens (human): DNM1, DNM2, DNM3
Mus musculus (house mouse): Dnm3, Dnm1
Drosophila melanogaster (fruit fly): shi
Caenorhabditis elegans (nematode): dyn-1
Arabidopsis thaliana (thale cress): ADL6, DL3
Rattus norvegicus (rat): Dnm1, Dnm3
Danio rerio (zebrafish): dnm1a, dnm3b, dnm1b, dnm3a
Oryza sativa japonica (Japanese rice): 4330669, 4340644, 4345610

References
Ramachandran R. Vesicle scission: dynamin. Semin Cell Dev Biol 22:10-7 (2011) doi:10.1016/j.semcdb.2010.09.001
Marks B et al. GTPase activity of dynamin and resulting conformation change are essential for endocytosis. Nature 410:231-5 (2001) doi:10.1038/35065645
